A compound

Properties
- Formula: C29H44O8
- Exact mass: 520.3036
- Mol weight: 520.6549
- Sequence: 0 Bnk  1 Mae  2 Mae  3 Mxk  4 Mae  5 Mtk  6 Mtk  7 Mxk  8 Mtn
- Type: PK
- Organism: Polyangium cellulosum (Sorangium cellulosum)
- Gene: 0-3 sorA [UP:Q9ADL6]; 4-8 sorB [UP:Q53840]

Pathways
- Type I polyketide structures (map01052)

Classification
- Lipids > PK  Polyketides > PK04 Macrolides and lactone polyketides

Name of this compound: Soraphen A
KEGG compound C11300

Cross-references
- CAS: 122547-72-2
- PubChem: 13475
- ChEBI: 9200
- KNApSAcK: C00016927
- PDB-CCD: S1A[PDBj]
- 3DMET: B04219
- NIKKAJI: J575.130F
